Organism: Arabidopsis thaliana
Source: ATRM (Arabidopsis Transcriptional Regulatory Map)

Activated targets (4):
- NPR1 (AT1G64280), regulatory protein (NPR1): PMID 19176722, 12068113
- PR5 (AT1G75040), pathogenesis-related protein 5: PMID 16626474
- PR1 (AT2G14610), pathogenesis-related protein 1: PMID 16963526
- AT4G00340, receptor-like protein kinase 4: PMID 12068110

Regulon: WRKY18 regulon
Regulator gene: AT4G31800, WRKY DNA-binding protein 18
